MNXR197720: D-mannitol:NAD+ 2-oxidoreductase

Reaction: NADH + D-fructose + H(+) = D-mannitol + NAD(+)
Mass and charge balanced.
Compounds:
- NADH (MNXM10; chebi:57945), C21H27N7O14P2, charge -2, SMILES NC(=O)C1=CN([C@@H]2O[C@H](COP(=O)([O-])OP(=O)([O-])OC[C@H]3O[C@@H](N4C=NC5=C4N=CN=C5N)[C@H](O)[C@@H]3O)[C@@H](O)[C@H]2O)C=CC1
- D-fructose (MNXM1363862; chebi:37721), C6H12O6, charge 0, SMILES OC[C@H]1OC(O)(CO)[C@@H](O)[C@@H]1O
- H(+) (MNXM1; mnx:PROTON), H, charge 1, SMILES [H+]
- D-mannitol (MNXM1104590; chebi:16899), C6H14O6, charge 0, SMILES OC[C@@H](O)[C@@H](O)[C@H](O)[C@H](O)CO
- NAD(+) (MNXM8; chebi:57540), C21H26N7O14P2, charge -1, SMILES NC(=O)C1=CC=C[N+]([C@@H]2O[C@H](COP(=O)([O-])OP(=O)([O-])OC[C@H]3O[C@@H](N4C=NC5=C4N=CN=C5N)[C@H](O)[C@@H]3O)[C@@H](O)[C@H]2O)=C1
EC numbers: 1.1.1.11 (D-arabinitol 4-dehydrogenase); 1.1.1.124 (fructose 5-dehydrogenase (NADP(+))); 1.1.1.138 (mannitol 2-dehydrogenase (NADP(+))); 1.1.1.67 (mannitol 2-dehydrogenase); 1.1.99.11 (Transferred entry: 1.1.5.14); 1.14.13.50 (pentachlorophenol monooxygenase); 2.5.1.18 (glutathione transferase); 2.7.1.59 (N-acetylglucosamine kinase); 3.2.1.14 (chitinase); 3.2.1.165 (exo-1,4-beta-D-glucosaminidase); 4.1.3.3 (N-acetylneuraminate lyase); 4.2.1.66 (cyanide hydratase); 5.1.3.8 (N-acylglucosamine 2-epimerase)

The same reaction in each source database:
- KEGG R00868 (D-mannitol:NAD+ 2-oxidoreductase): Mannitol + NAD+ <=> D-Fructose + NADH + H+
- Rhea 12084: D-mannitol + NAD(+) = D-fructose + NADH + H(+)
- ModelSEED rxn00629 (D-Mannitol:NAD+ 2-oxidoreductase; R00868): NAD + D-Mannitol = NADH + H+ + D-Fructose
- ModelSEED rxn20174 (D-mannitol dehydrogenase; 5-keto-D-fructose reductase (NADP+); 5-ketofructose reductase (NADP); ATP:N-acetyl-D-glucosamine 6-phosphotransferase; D-(-)fructose:(NADP+) 5-oxidoreductase; D-fructose dehydrogenase; D-fructose:(acceptor) 5-oxidoreductase; D-fructose:NADP+ 5-oxidoreductase; D-fructose:acceptor 5-oxidoreductase; D-mannitol:NAD+ 2-oxidoreductase; D-mannitol:NADP+ 2-oxidoreductase; Formamide hydro-lyase; Glutathione S-transferase; MANNITOL-2-DEHYDROGENASE-RXN.c; N-Acetylneuraminate lyase; N-Acetylneuraminate pyruvate-lyase; N-Acetylneuraminate pyruvate-lyase (N-acetyl-D-mannosamine-forming); N-acetyl-D-glucosamine 2-epimerase; N-acetylglucosamine kinase; R-nitrile:glutathione R-transferase; [1,4-(N-Acetyl-beta-D-glucosaminyl)]n glycanohydrolase; beta-D-glucosaminide glucosaminohydrolase; bromoxynil,NADPH:oxygen oxidoreductase; cyanide hydratase; formamide dehydratase; formamide hydro-lyase; formamide hydro-lyase (cyanide-forming); fructose 5-(nicotinamide adenine dinucleotide phosphate) dehydrogenase; fructose 5-dehydrogenase; fructose 5-dehydrogenase (NADP); fructose 5-dehydrogenase (NADP+); fructose 5-dehydrogenase (acceptor); mannitol 2-dehydrogenase; mannitol 2-dehydrogenase (NADP); mannitol 2-dehydrogenase (NADP+); mannitol dehydrogenase): NAD + D-Mannitol = NADH + H+ + C10906
- ModelSEED rxn43775: NAD + D-Mannitol = NADH + H+ + C10906
